SynGO synapse annotation of Vps35
GO-CAM causal activity model. Organism: Drosophila melanogaster.
Rationale: From Results section: "specific but reduced vesicular signals of dVps35 were still detected at the boutons of dVps35-deficient larvae (Fig. 2A and B, Supplementary Material, Fig. S2E)" (...) "the distribution of dVps35-positive vesicular signals in synapse membrane regions decreased in dVps35-deficient larvae. The introduction of dVps35 WT and DN fully rescued the shrunk bouton phenotype, whereas only dVps35 WT facilitated the perimembranous localization of dVps35-positive vesicles (Fig. 2A and D). Approximately, half of dVps35 vesicles localized around the synapse membrane in dVps35+/+ animals, and some of them bordered the synaptic release region active zones (AZs) (white arrowheads in Fig. 2A)." "dVps35 immunosignals were distributed at the edges of active zones (Fig. 5A and B), inside the boutons (Fig. 5C) and in the SSR regions (Fig. 5D and E).". Experimental description: From M&M section: "Drosophila Vps35 (dVps35, provided by Drs. V.I. Korolchuk and C.J. O'Kane) (26) and hVps35 (provided by Dr. M. Farrer) (36) were subcloned into the pUAST vector, and UAS-dVps35 and hVps35 transgenic lines were generated in the w-background." From s1 figure: "Drosophila primary cultured neurons in 4-day-old cultures were immunostained with anti-dVps35 (green)," From Results section: "Supporting these findings, immunosignals of dVps35 were localized in both the nerve terminals and cell bodies of primary cultured neurons"
Gene products: Vps35

Annotated activities:
1. activity of Vps35 [cell-based assay, confocal microscopy, electron microscopy, immunodetection assay: PMID 28482024]
   occurs in: presynaptic endocytic zone (part of neuromuscular junction) [PMID 28482024]